A lipid-related gene of Homo sapiens (LIPID MAPS Proteome Database).

EC Number: 5.4.99.7
Summary: The protein encoded by this gene catalyzes the conversion of (S)-2,3 oxidosqualene to lanosterol. The encoded protein is a member of the terpene cyclase/mutase family and catalyzes the first step in the biosynthesis of cholesterol, steroid hormones, and vitamin D. Alternative splicing results in multiple transcript variants encoding different isoforms.[provided by RefSeq, Feb 2009]
Catalytic Activity: (3S)-2,3-epoxy-2,3-dihydrosqualene = lanosterol. {ECO
Function: Catalyzes the cyclization of (S)-2,3 oxidosqualene to lanosterol, a reaction that forms the sterol nucleus.
Pathway: Terpene metabolism; lanosterol biosynthesis; lanosterol from farnesyl diphosphate: step 3/3.
Similarity: Belongs to the terpene cyclase/mutase family.
Similarity: Contains 4 PFTB repeats.
Subcellular Location: Endoplasmic reticulum membrane ; Peripheral membrane protein {ECO
Subunit: Monomer.
Reactome pathways: Activation of gene expression by SREBF (SREBP)
GO function: lanosterol synthase activity (TAS)
GO process: cholesterol biosynthetic process (IMP); small molecule metabolic process (TAS); steroid metabolic process (TAS)
GO component: endoplasmic reticulum membrane (TAS); lipid particle (IDA); membrane (IDA)
Domains: Prenyltransferase/squalene oxidase; Squalene cyclase; Terpene synthase, conserved site; Terpenoid cyclases/protein prenyltransferase alpha-alpha toroid

Together, these records describe LSS, lanosterol synthase (2,3-oxidosqualene-lanosterol cyclase) (Homo sapiens).